MNXR196789: reaction in the MetaNetX namespace

Reaction: D-glucose (MNXM1364061) + delphinidin 3-O-(6"-O-malyl-beta-D-glucoside) (MNXM1368276) + H(+) (MNXM1) = delphinidin 3-O-beta-D-glucoside (MNXM1368204) + 1-O-malyl-beta-D-glucose (MNXM147361)
Mass and charge balanced.
Compounds:
- D-glucose (MNXM1364061; chebi:4167), C6H12O6, charge 0, SMILES OC[C@H]1OC(O)[C@H](O)[C@@H](O)[C@@H]1O
- delphinidin 3-O-(6"-O-malyl-beta-D-glucoside) (MNXM1368276; metacycM:CPD-15288), C25H22O16, charge -2, SMILES O=C(C[C@@H](O)C(=O)[O-])OC[C@H]1O[C@@H](OC2=C(C3=CC(O)=C(O)C(O)=C3)[O+]=C3C=C([O-])C=C([O-])C3=C2)[C@H](O)[C@@H](O)[C@@H]1O
- H(+) (MNXM1; mnx:PROTON), H, charge 1, SMILES [H+]
- delphinidin 3-O-beta-D-glucoside (MNXM1368204; chebi:144776), C21H20O12, charge 0, SMILES [O-]C1=C2C=C(O[C@@H]3O[C@H](CO)[C@@H](O)[C@H](O)[C@H]3O)C(C3=CC(O)=C(O)C(O)=C3)=[O+]C2=CC(O)=C1
- 1-O-malyl-beta-D-glucose (MNXM147361; metacycM:CPD-15286), C10H15O10, charge -1, SMILES O=C(C[C@H](O)C(=O)[O-])O[C@@H]1O[C@H](CO)[C@@H](O)[C@H](O)[C@H]1O
EC numbers: 2.3.1

The same reaction in each source database:
- MetaCyc RXN-14445: delphinidin-3-O-beta-D-glucoside + 1-O-malyl-beta-D-glucose => CPD-15288 + D-glucopyranose
